ZNF500: innate immunity interactions
Curated in InnateDB. Organism: Homo sapiens.

ZNF397 interacts with ZNF500 (physical association). anti tag coimmunoprecipitation, epithelial cell, embryonic kidney cell line, PMID 26186194